# Uncharacterized protein (B6264_18530, UniProt A0A1V0VT87)

Organism: not recorded

## Reactions catalysed
4-Amino-anhydrotetracycline + S-Adenosylmethionine <=> S-Adenosylhomocysteine + Anhydrotetracycline